cifenline
Oryctolagus cuniculus, Comparative Toxicogenomics Database, MeSH C032151

Cifenline results in decreased activity of protein:
- HCN4 (PMID 19498275)
